Pathway figure: HCoVs on ER stress response
Paper: Human Coronaviruses: A Review of Virus–Host Interactions. Yvonne Xinyi Lim, et al. Diseases. 2016 Sep;4(3):26. PMC5456285, Figure 6
Possible Homo sapiens genes, matched automatically to the figure's text: ATF6, EIF2A, ATF4, XBP1

Caption: HCoVs on ER stress response. During HCoV infections, the ER stress response, which comprises of three signalling pathways, PERK, ATF6 and IRE1, is activated. HCoVs encode many viral proteins (yellow-orange boxes) that target the various signalling pathway of ER stress during viral infections.
